MNXR161721: Phospholipid: diacylglycerol acyltransferase (14:0/20:5(5Z,8Z,11Z,14Z,17Z)/16:0)

Reaction: 1,2-Diacyl-sn-glycerol(14:0/20:5(5Z,8Z,11Z,14Z,17Z)) + Phosphatidylethanolamine(22:6(4Z,7Z,10Z,13Z,16Z,19Z)/16:0) = 1-22:6(4Z,7Z,10Z,13Z,16Z,19Z)-2-lysophosphatidylethanolamine + Triacylglycerol (14:0/20:5(5Z,8Z,11Z,14Z,17Z)/16:0)
Not balanced or not checked.

The same reaction in each source database:
- BiGG PLDAGAT_MYRS_EPA_PALM_PE_15_c (Phospholipid: diacylglycerol acyltransferase (14:0/20:5(5Z,8Z,11Z,14Z,17Z)/16:0)): 1-22:6(4Z,7Z,10Z,13Z,16Z,19Z)-2-lysophosphatidylethanolamine + Triacylglycerol (14:0/20:5(5Z,8Z,11Z,14Z,17Z)/16:0) = 1,2-Diacyl-sn-glycerol(14:0/20:5(5Z,8Z,11Z,14Z,17Z)) + Phosphatidylethanolamine(22:6(4Z,7Z,10Z,13Z,16Z,19Z)/16:0)
